Antitumor mechanisms of celastrol
The Antitumor Potential of Celastrol: Research Progress on Antitumor Mechanisms and Strategies for Toxicity Reduction with Efficacy Enhancement. Qian Jiang, et al. Biomolecules. 2026 May;16(5). PMC13204942, F5

Antitumor mechanisms of celastrol. Celastrol exerts antitumor effects by regulating multiple signaling pathways. The red crosses indicate that celastrol inhibits the NF-κB pathway by blocking IκBα degradation. Celastrol suppresses tumor proliferation, invasion, and metastasis via inhibiting STAT3, PI3K/Akt, and EMT pathways; induces apoptosis, autophagy, and endoplasmic reticulum stress through death receptor, mitochondrial, and ROS-mediated pathways; and induces G2/M cell cycle arrest and DNA damage, ultimately leading to tumor cell death. Abbreviations: IL-6, interleukin-6; JAK2, Janus kinase 2; Bcl-xL, B-cell lymphoma-extra-large; IκBα, inhibitor of kappa B alpha; Bid, BH3-interacting domain death agonist; Apaf-1, apoptotic protease activating factor 1; c-Jun, Jun proto-oncogene; cyclin B1, G2/mitotic-specific cyclin-B1

Text mining of the figure suggests these Homo sapiens genes: MMP9, MMP2, CDH1, JAK2, CDH2, STAT3, CTNNB1, BID, BAD, CASP3, CASP9, BAX, BCL2, ATF4
